Pathway figure: An update on the regulatory mechanisms of NLRP3 inflammasome activation
Paper: An update on the regulatory mechanisms of NLRP3 inflammasome activation. Seungwha Paik, et al. Cell Mol Immunol. 2021 May;18(5):1141-1160. PMC8093260, F1
Candidate Homo sapiens genes, from OCR of the figure and alias matching: CD36, TNF, MYD88, TRAF6, FYN, TLR4, FADD, BRD4, IFNR, S1PR2, RIPK1, IL1B, NLRP3, TLR3, RIPK3, MLKL, CASR, TRPM2, APOC3, TLR2, LYN, SYK, TXNIP, MFN2, MAVS, C5AR2, ZBP1, BAX
Candidate Mus musculus genes, from OCR of the figure and alias matching: Cd36, Tnf, Myd88, Traf6, Fyn, Fadd, Brd4, S1pr2, Ripk1, Il1b, Nlrp3, Tlr3, Ripk3, Mlkl, Casr, Trpm2, Apoc3, Tlr2, Lyn, Syk, Txnip, Mfn2, Mavs, ci, C5ar2, Zbp1, Bax

Caption: Overview of NLRP3 inflammasome priming and activation. NLRP3 inflammasome activation involves two steps, i.e., Signal 1 (priming) and Signal 2 (protein complex assembly). Signal 1 is triggered by pattern recognition receptor signaling or cytokines, leading to the transcriptional activation of NLRP3 inflammasome components. Licensing of the NLRP3 protein is important for the priming step of the NLRP3 inflammasome. The activation signal (Signal 2) is induced by various pathogen-associated molecular patterns (PAMPs) and damage-associated molecular patterns (DAMPs). Interleukin 1β (IL-1β)/IL-1R1, lipopolysaccharide (LPS)/Toll-like receptor 4 (TLR4), tumor necrosis factor (TNF)/TNF receptor (TNFR), sphingosine 1-phosphate (S1P)/S1P receptor 2 (S1PR2), adenosine diphosphate (ADP)/P2Y12, α-synuclein/CD36, and bromodomain-containing protein 4 (BRD4) inhibitor JQ1 each activate NF-κB and then upregulate the transcription level of the component required for NLRP3 inflammasome formation. Caspase-8 and fas-associated protein with death domain (FADD) are upstream regulators of NF-κB signaling that activate both the transcriptional priming and PTM of NLRP3 inflammasome pathway components. Upon TLR3 stimulation, FADD/caspase-8 scaffolding is involved in the PTM associated with Signal 1 in the intermediate pathway or activates receptor-interacting serine/threonine-protein kinases 3 (RIPK3)/mixed lineage kinase domain like pseudokinase (MLKL) function required for both Signal 1 and Signal 2 in the late pathway. Extracellular Ca2+ can activate the NLRP3 inflammasome through calcium-sensing receptor (CaSR), and CaSR triggers the phospholipase C (PLC)/inositol-1,4,5-trisphosphate (InsP3) pathway to induce intracellular Ca2+ release from the endoplasmic reticulum (ER). Ca2+ flux by transient receptor potential melastatin 2 (TRPM2) or apolipoprotein C3 (ApoC3) is mediated by reactive oxygen species (ROS) to activate NLRP3. It is currently recognized that TXNIP binds to NLRP3. ADP/P2Y1 induces Ca2+ movement, and various DAMPs/PAMPs trigger K+ efflux through pannexin-1 to activate NLRP3. In addition, P2X7 receptor (P2X7R) and tandem pore domains in weak inward rectifying K+ channel 2 (TWIK2) act as K+ efflux channels and are required for NLRP3 inflammasome activation. Testosterone, imiquimod, CLO97, K+ efflux, and α-synuclein generate mitochondrial ROS (mtROS), which activate the NLRP3 inflammasome. Severe fever with thrombocytopenia syndrome virus (SFTSV) infection triggers BCL2 antagonist/killer 1 (BAK)/BCL2-associated X (BAX) signaling and leads to oxidized mitochondrial DNA (ox-mtDNA). Furthermore, cardiolipin can directly bind to NLRP3 and activate NLRP3 inflammasome assembly. Particulates and crystals, nicotine, lysophosphatidylcholine (LPC), and Leu-Leu-O-methyl ester (LLME) induce lysosomal damage, and damaged lysosomes release cathepsin B. In addition, damaged lysosomes induce K+ efflux, which causes Cl- efflux through chloride intracellular channels (CLICs). The complement system activates NLRP3 by forming a membrane attack complex (MAC). In endothelial cells, immunoglobulin M (IgM)-mediated MAC induces NF-κB-inducing kinase (NIK) stabilization and causes NLRP3 inflammasome activation. C5a-C5aR2 signaling also activates the NLRP3 inflammasome through protein kinase R (PKR) in macrophages. Moreover, pore-forming toxins and ATP induce K+ efflux and activate NLRP3 inflammasome. During Mycobacterium tuberculosis (Mtb) infection, plasma membrane damage causes K+ efflux and NLRP3 activation. In addition, ADP also induces K+ efflux through P2Y12. During RNA virus infection, mitofusin 2 (MFN2) and mitochondrial antiviral signaling (MAVS) protein directly bind to and activate NLRP3. Cathepsin B also directly binds to NLRP3 in the ER. Z-DNA binding protein 1 (ZBP1) regulates NLRP3 activation in response to influenza A virus infection. Orange arrows indicate direct binding with NLRP3
